MNXR160151: 3 oxoacid CoA transferase Succinyl CoA dehydrocarnitine

Reaction: 3 dehydrocarnitine + succinyl-CoA = 3 dehydrocarnitine coenzyme A + succinate
Not balanced or not checked.
Compounds:
- 3 dehydrocarnitine (MNXM1092867; biggM:dhcrn)
- succinyl-CoA (MNXM1104774; chebi:57292), C25H35N7O19P3S, charge -5, SMILES CC(C)(COP(=O)([O-])OP(=O)([O-])OC[C@H]1O[C@@H](N2C=NC3=C2N=CN=C3N)[C@H](O)[C@@H]1OP(=O)([O-])[O-])[C@@H](O)C(=O)NCCC(=O)NCCSC(=O)CCC(=O)[O-]
- 3 dehydrocarnitine coenzyme A (MNXM1092868; biggM:dhcrncoa)
- succinate (MNXM25; chebi:30031), C4H4O4, charge -2, SMILES O=C([O-])CCC(=O)[O-]

The same reaction in each source database:
- BiGG OCOAT4 (3 oxoacid CoA transferase Succinyl CoA dehydrocarnitine): Succinate + 3 dehydrocarnitine coenzyme A = Succinyl-CoA + 3 dehydrocarnitine
